Pathway figure: Differentially expressed proteins in the Cyp27a1−/−Cyp46a1−/−Soat1−/− vs
Paper: The Interplay between Retinal Pathways of Cholesterol Output and Its Effects on Mouse Retina. Alexey M. Petrov, et al. Biomolecules. 2019 Dec;9(12):867. PMC6995521, F7
Possible Homo sapiens genes, matched automatically to the figure's text: BPHL, SLC14A1, ACY1, GALE, LAMTOR3, GAA

Caption: Differentially expressed proteins in the Cyp27a1−/−Cyp46a1−/−Soat1−/− vs. wild type retina of pertinence to energy and protein homeostasis. Glucose production and utilization are indicated in blue font and arrows; fatty acid production and β-oxidation are in orange font and arrows; and amino acid metabolism is in purple font and arrows. Protein full names and all the supporting references are provided in the . In glucose production and utilization, GAA (a lysosomal enzyme) catalyzes glucose release from glycogen. Simultaneously, in the cytoplasm, glucose-1-phosphate (1P) is generated by GALE action, which catalyzes the final step in the major pathway of galactose metabolism. Both glucose and glucose-1P are fuel for glycolysis, which produces energy in the form of ATP. Pyruvate, the end product of glycolysis, enters the mitochondria and is converted to acetyl CoA by the PDH complex containing PDHX. This PDH-dependent reaction is the rate limiting step for the utilization of pyruvate under aerobic conditions. Further, in the fatty acid-related pathways, free fatty acids can be released in lysosomes from the breakdown of ceramides by ASAH1 and then reach the mitochondria, where they enter β-oxidation. The last step in β-oxidation is catalyzed by ACAA2 to yield acetyl CoA. Acetyl CoA from both pyruvate and fatty acid β-oxidation enters the tricarboxylic acid cycle (TCA) to produce ATP. Lastly, in amino acid metabolism, the amino acid levels in the lysosomes are sensed by the protein complex including LAMTOR3 and V-ATPase (a proton pump). In the cytoplasm, 3P-hydroxypyruvate (produced from the glycolysis intermediate) is converted to 3P-serine by PSAT1. In the mitochondria, homocysteine thiolactone (a by-product of protein biosynthesis) could be converted to homocysteine by BPHL. Both 3P-serine and homocysteine are the precursors of cysteine used for protein synthesis. Catabolism of proteins produces urea, which can be transported from cells by SLC14A1. The expression of all the enzymes indicated in this figure was increased in the Cyp27a1−/−Cyp46a1−/−Soat1−/− vs. WT retina, thus raising a possibility of increased energy production as well as altered protein homeostasis.
